A compound

[Properties]
Formula: C39H42N6O18
Exact mass: 882.2556
Mol weight: 882.78
Sequence: 0 DHBA  1 Gly  2 Thr  (Trimer)
Type: NRP
Organism: Bacillus subtilis
Gene: 0 dhbE [bsu:BSU31980] dhbB [bsu:BSU31970]; 1-2 dhbF [bsu:BSU31960]

[Pathways]
Biosynthesis of siderophore group nonribosomal peptides (map01053)
Biosynthesis of secondary metabolites (map01110)

Name of this compound: Corynebactin
KEGG compound C12219
Also called: Bacillibactin

[Cross-references]
CAS: 95536-41-7
PubChem: 14364
NIKKAJI: J1.709.027E
